7-cyano-7-deazaguanine biosynthesis in Methanosphaera stadtmanae (strain ATCC 43021 / DSM 3091 / JCM 11832 / MCB-3)

Class: Purine metabolism

Member: 7-cyano-7-deazaguanine synthase, gene queC (Msp_1171), UniProt Q2NF51, EC 6.3.4.20
  7-carboxy-7-carbaguanine + NH4(+) + 2 ATP => 7-cyano-7-carbaguanine + 2 AMP + 2 diphosphate + 2 H(+) [RHEA:27982]
  7-carboxy-7-carbaguanine + ATP + H(+) => 7-carboxyadenylyl-7-carbaguanine + diphosphate [RHEA:85175]
  7-carboxyadenylyl-7-carbaguanine + NH4(+) => 7-amido-7-carbaguanine + AMP + 2 H(+) [RHEA:85179]
  7-amido-7-carbaguanine + ATP => 7-iminomethyladenylyl-7-carbaguanine + diphosphate [RHEA:85183]
  7-iminomethyladenylyl-7-carbaguanine => 7-cyano-7-carbaguanine + AMP + H(+) [RHEA:85187]
  Cofactors: Zn(2+)
  Function: Catalyzes the ATP-dependent conversion of 7-carboxy-7-deazaguanine (CDG) to 7-cyano-7-deazaguanine (preQ(0)).
  Evidence for the pathway: by sequence model
